Abraxas-BRCA1 (Abraxas (CCDC98)-BRCA1 (BRCA1-A))
Signalling relations curated in SPIKE. Organism: Homo sapiens.
Involved in DSBR Abraxas and RAP80 Form a BRCA1 Protein Complex Required for the DNA Damage Response Science. 2007 May 25;316(5828):1194-8.

Genes Dev. 2009 March 15; 23(6): 729-739.

- Complex with members: ABRAXAS1, BRCA1, UIMC1, BRCC3, BABAM2, BABAM1